Protein: Yy1 (YY1 transcription factor)
Species: Rattus norvegicus
Database: PhosphoSitePlus regulatory sites
Protein type: C2H2-type zinc finger protein; Cell development/differentiation; Transcription factor
UniProt: Q8CHJ4

Modified sites with a known effect (1):
- S117 phosphorylation: EVVGGDDsDGLRAED | function: molecular association, regulation | process: cell growth, induced; transcription, altered | protein binding: ZKSCAN4 (induced) | other binding: DNA (induced) | PMID 34747636
